Regulon: allS regulon
Species: Escherichia coli K-12 MG1655
Database: CoryneRegNet 7
Regulator gene: b0504, DNA-binding transcriptional activator AllS

Activated targets (3):
Operon starting at b0517
  - allD (b0517), ureidoglycolate dehydrogenase: site TTTTTAAAACAACAA, experimental (RegulonDB)
  - allC (b0516), allantoate amidohydrolase: experimental (RegulonDB)
  - allE (b0515), (S)-ureidoglycine aminohydrolase: experimental (RegulonDB)
